Published model iMH551: genome-scale metabolic model of an organism that the file does not name

The model has 860 reactions, 801 metabolites and 0 genes. Metabolites by compartment: no Compartment 714, extracellular 87.
The model file names no subsystems; reactions are grouped by the subsystem or pathway that their identifiers have in BiGG, VMH, KEGG or MetaCyc, so a group may be only a fragment of its pathway.

Subsystems (reactions, genes):
- Reactions with no subsystem: 676, 0
- Transport: 96, 0
- Exchange and demand reactions: 88, 0